Reaction: (2S)-2-amino-4-{[(1R)-1-carboxy-2-(1H-imidazol-4-yl)ethyl]amino}butanoate + S-methyl-5'-thioadenosine + H(+) = D-histidine + S-adenosyl-L-methionine
Mass and charge balanced.
Compounds:
- (2S)-2-amino-4-{[(1R)-1-carboxy-2-(1H-imidazol-4-yl)ethyl]amino}butanoate (MNXM1100459; chebi:141808), C10H16N4O4, charge 0, SMILES [NH3+][C@@H](CC[NH2+][C@H](CC1=CNC=N1)C(=O)[O-])C(=O)[O-]
- S-methyl-5'-thioadenosine (MNXM1101977; chebi:17509), C11H15N5O3S, charge 0, SMILES CSC[C@H]1O[C@@H](N2C=NC3=C2N=CN=C3N)[C@H](O)[C@@H]1O
- H(+) (MNXM1; mnx:PROTON), H, charge 1, SMILES [H+]
- D-histidine (MNXM1108519; chebi:142967), C6H9N3O2, charge 0, SMILES [NH3+][C@H](CC1=CNC=N1)C(=O)[O-]
- S-adenosyl-L-methionine (MNXM1363767; chebi:59789), C15H23N6O5S, charge 1, SMILES C[S+](CC[C@H]([NH3+])C(=O)[O-])C[C@H]1O[C@@H](N2C=NC3=C2N=CN=C3N)[C@H](O)[C@@H]1O

The same reaction in each source database:
- KEGG: S-Adenosyl-L-methionine + D-Histidine <=> (2S)-2-Amino-4-{[(1R)-1-carboxy-2-(1H-imidazol-4-yl)ethyl]amino}butanoate + 5'-Methylthioadenosine
- MetaCyc: S-adenosyl-L-methionine + D-histidine => N-[(3S)-3-amino-3-carboxypropyl]-D-histidine + S-methyl-5'-thioadenosine + H+
- Rhea: D-histidine + S-adenosyl-L-methionine = (2S)-2-amino-4-{[(1R)-1-carboxy-2-(1H-imidazol-4-yl)ethyl]amino}butanoate + S-methyl-5'-thioadenosine + H(+)
- ModelSEED: S-Adenosyl-L-methionine + D-Histidine = H+ + 5-Methylthioadenosine + (2S)-2-amino-4-{[(1R)-1-carboxy-2-(1H-imidazol-4-yl)ethyl]amino}butanoate

Names: S-adenosyl-L-methionine:D-histidine N-[(3S)-3-amino-3-carboxypropyl]-transferase; D-histidine 2-aminobutanoyltransferase
EC numbers: 2.5.1.152 (D-histidine 2-aminobutanoyltransferase); 2.5.1.cg
Source identifiers: KEGG R12341, MetaCyc RXN-19817, Rhea 59088, ModelSEED rxn44821
MetaNetX MNXR171249
